# catenin alpha
KEGG ortholog K05691
Symbol: CTNNA

## Pathways
  Hippo signaling pathway (map04390)
  Cadherin signaling (map04519)
  Adherens junction (map04520)
  Leukocyte transendothelial migration (map04670)
  Bacterial invasion of epithelial cells (map05100)
  Pathways in cancer (map05200)
  Endometrial cancer (map05213)
  Gastric cancer (map05226)
  Arrhythmogenic right ventricular cardiomyopathy (map05412)

## Diseases
  Arrhythmogenic right ventricular cardiomyopathy (H00293)
  Complex cortical dysplasia with other brain malformations (H01881)
  Pattern dystrophies of the retinal pigment epithelium (H01890)

## Functional classification
  KEGG Orthology (KO) > Brite Hierarchies > Protein families: signaling and cellular processes > Cytoskeleton proteins
  Cytoskeleton proteins > Eukaryotic cytoskeleton proteins > Actin filaments / Microfilaments > Actin-binding proteins > Cross-linking proteins

## Genes in model organisms
  Homo sapiens (human): CTNNA1, CTNNA2, CTNNA3
  Mus musculus (house mouse): Ctnna1, Ctnna2, Ctnna3
  Drosophila melanogaster (fruit fly): alpha-Cat
  Caenorhabditis elegans (nematode): hmp-1
  Rattus norvegicus (rat): Ctnna2, Ctnna1, Ctnna3
  Danio rerio (zebrafish): ctnna1, ctnna2

## Cross-references
  GO: 0045296

## References
  Pokutta S et al. Biochemical and structural analysis of alpha-catenin in cell-cell contacts. Biochem Soc Trans 36:141-7 (2008) doi:10.1042/BST0360141
  Furukawa Y et al. Structure, expression and chromosome assignment of the human catenin (cadherin-associated protein) alpha 1 gene (CTNNA1). Cytogenet Cell Genet 65:74-8 (1994) PMID:8404069
